Pathway figure: Cellular glycolysis and oxidative phosphorylation
Paper: Endothelial tip cells in vitro are less glycolytic and have a more flexible response to metabolic stress than non-tip cells. B. Yetkin-Arik, et al. Sci Rep. 2019;9:10414. PMC6639367, Figure 1
Automatic matches of the figure's words to Homo sapiens gene names (unchecked): PFKFB3, F2, TES

Caption: Cellular glycolysis and oxidative phosphorylation. Glycolysis and oxidative phosphorylation are two major energy-yielding pathways. Glucose is converted into pyruvate in the glycolytic pathway. The fate of pyruvate is dependent on many factors, of which oxygen availability is important. In anaerobic conditions, pyruvate is converted into lactate by LDH-A in the cytoplasm. LDH-B converts lactate into pyruvate. ECAR is a measure of lactic acid levels, generated by anaerobic glycolysis. In aerobic conditions, pyruvate enters the citric acid cycle via the PDH complex, and is catabolized by oxidative phosphorylation, producing electrons that pass through the electron transport chain to pump protons across the inner mitochondrial membrane. Protons are accumulated in the mitochondrial intermembrane space, and generates an electrochemical gradient across the inner mitochondrial membrane that is used for ATP production by ATP synthase (complex Ѵ). OCR is a measure of oxygen utilization in cells and is an indicator of mitochondrial function. The conversion of glucose into lactate generates 2 ATP per glucose molecule as compared to 36 ATP per glucose molecule when the oxidative phosphorylation is used. 2-NBDG; 2-[N-(7-nitobenz-2-oxa-1,3-diazol-4-yl)-amino]-2-deoxy-D glucose. 2-DG; 2-deoxyglucose. Glut; glucose transporters. G-6-P; glucose-6-phosphate. F-6-P; fructose-6-phosphate. PFKFB3; 6-phosphofructo-2-kinase/fructose-2,6-biphosphatase 3. F-2,6-BP; fructose-2,6-biphosphate. F-1,6-P; fructose-1,6-phosphate. PEP; phosphoenolpyruvate. LDH-A; lactate dehydrogenase A. LDH-B; lactate dehydrogenase B. PDH; pyruvate dehydrogenase. NADH; nicotinamide adenine dinucleotide. FADH2; Flavin adenine dinucleotide. H+; proton. OxPhos; oxidative phosphorylation. BPTES; bis-2-2(5-phenylacetamido-1,3,4-thiadiazol-2-yl) ethyl sulfide. POCA; sodium 2-[5-(4-chlorophenyl)pentyl]-oxirane-2-carboxylate. ECAR; extracellular acidification rates. OCR; oxygen consumption rates. ADP; adenosine 5’-diphosphate. ATP; adenosine 5’-triphosphate. FCCP; carbonyl cyanide 4-(trifluoromethoxy) phenylhydrazone.
